RHEA:31387: alpha-amyrin synthase

Enzyme classification: EC 5.4.99.40, alpha-amyrin synthase
Equation: (S)-2,3-epoxysqualene = alpha-amyrin
Left side:
- (S)-2,3-epoxysqualene: CHEBI:15441; formula C30H50O, charge 0; SMILES CC(C)=CCC/C(C)=C/CC/C(C)=C/CC/C=C(\C)CC/C=C(\C)CC[C@@H]1OC1(C)C
Right side:
- alpha-amyrin [α-amyrin]: CHEBI:10213; formula C30H50O, charge 0; SMILES C[C@H]1[C@H](C)CC[C@]2(C)CC[C@]3(C)C(=CC[C@@H]4[C@@]5(C)CC[C@H](O)C(C)(C)[C@@H]5CC[C@]43C)[C@H]12
Reaction SMILES (left to right): CC(C)=CCC/C(C)=C/CC/C(C)=C/CC/C=C(\C)CC/C=C(\C)CC[C@@H]1OC1(C)C>>[H][C@]12C/C=C3\[C@@](C)(CC[C@@]4(C)CC[C@@H](C)[C@H](C)[C@@]34[H])[C@]1(C)CC[C@@]1([H])C(C)(C)[C@@H](O)CC[C@]21C
Status: approved, chemically balanced.
Gene Ontology function: GO:0042561 alpha-amyrin synthase activity

Enzymes curated in Swiss-Prot (3 proteins, 3 organisms):
- Arabidopsis thaliana (Mouse-ear cress): LUP2, Amyrin synthase LUP2 (Q8RWT0; experimental; PMID:11247608)
- Pisum sativum (Garden pea) (Lathyrus oleraceus): OSCPSM, Mixed-amyrin synthase (Q9LRH7; experimental; PMID:10848960)
- Solanum lycopersicum (Tomato) (Lycopersicon esculentum): TTS2, Delta-amyrin synthase (E7DN64; experimental; PMID:21059824)

Literature: PMID:10848960
